Pyridoxine 5'-phosphate biosynthesis in Chlorobaculum parvum (strain DSM 263 / NCIMB 8327) (Chlorobium vibrioforme subsp. thiosulfatophilum)

Class: Cofactor biosynthesis

Sub-pathway: pyridoxine 5'-phosphate from D-erythrose 4-phosphate
Step 5 of 5: Pyridoxine 5'-phosphate synthase, gene pdxJ (Cpar_1704), UniProt B3QQ93, EC 2.6.99.2
  3-amino-2-oxopropyl phosphate + 1-deoxy-D-xylulose 5-phosphate = pyridoxine 5'-phosphate + phosphate + 2 H2O + H(+) [RHEA:15265]
  Location: Cytoplasm
  Function: Catalyzes the complicated ring closure reaction between the two acyclic compounds 1-deoxy-D-xylulose-5-phosphate (DXP) and 3-amino-2-oxopropyl phosphate (1-amino-acetone-3-phosphate or AAP) to form pyridoxine 5'-phosphate (PNP) and inorganic phosphate.
  Evidence for the pathway: by sequence model
